MNXR205133: reaction in the MetaNetX namespace

Reaction: CTP + Phosphatidate-Ld-Pi-Pool = diphosphate + CDP-diacylglycerol(2-) + H(+)
Mass and charge balanced.
Compounds:
- CTP (MNXM1103718; chebi:37563), C9H12N3O14P3, charge -4, SMILES NC1=NC(=O)N([C@@H]2O[C@H](COP(=O)([O-])OP(=O)([O-])OP(=O)([O-])[O-])[C@@H](O)[C@H]2O)C=C1
- Phosphatidate-Ld-Pi-Pool (MNXM1563665; vmhM:HC02053), C5H7O8P*2, charge 0, SMILES [*]C(=O)OCC(COP(=O)(O)O)OC([*])=O
- diphosphate (MNXM11; chebi:33019), HO7P2, charge -3, SMILES [H]OP(=O)([O-])OP(=O)([O-])[O-]
- CDP-diacylglycerol(2-) (MNXM1563927; vmhM:cdpdag_hs), C14H17N3O15P2*2, charge -2, SMILES [*]C(=O)OC[C@H](COP(=O)([O-])OP(=O)([O-])OC[C@H]1O[C@@H](N2C=CC(N)=NC2=O)[C@H](O)[C@@H]1O)OC([*])=O
- H(+) (MNXM1; mnx:PROTON), H, charge 1, SMILES [H+]

The same reaction in each source database:
- VMH HMR_0607: Diphosphate + CDP-diacylglycerol(2-) => h + CTP + Phosphatidate-Ld-Pi-Pool
